Automatic matches of the figure's words to Homo sapiens gene names (unchecked): TNF, NFKB1, IL6, STING1, IL1A, IL1B, IFNB1

Caption: Three determinants underlying the paradoxical functions of the STING pathway. Three determinants include cell type dependency, treatment timing and duration, and biased signaling transduction. These factors contribute to the bidirectional roles of STING in colitis and colon cancer
Paper: Context-dependent actions of STING pathway in colitis and associated colon cancer. Jiaorong Qu, et al. Genes Dis. 2026 Jul;13(4). PMC13058994, F3
Pathway figure: Three determinants underlying the paradoxical functions of the STING pathway
